13-Sial-Gal-N-glycans (cpd37166) in ModelSEED biochemistry

formula C105H171N9O75R2, charge 0; SMILES *[NH2+][C@@H](CC(=O)N[C@@H]1O[C@H](CO)[C@@H](O[C@@H]2O[C@H](CO)[C@@H](O[C@@H]3O[C@H](CO[C@H]4O[C@H](CO[C@H]5O[C@H](CO)[C@@H](O[C@@H]6O[C@H](CO)[C@H](O)[C@H](O)[C@H]6O)[C@H](O)[C@H]5NC(C)=O)[C@@H](O)[C@H](O)[C@@H]4O[C@H]4O[C@H](CO)[C@@H](O[C@@H]5O[C@H](CO)[C@H](O)[C@H](O[C@]6(C(=O)[O-])C[C@H](O)[C@@H](NC(C)=O)[C@H]([C@H](O)[C@H](O)CO)O6)[C@H]5O)[C@H](O)[C@H]4NC(C)=O)[C@@H](O)[C@H](O[C@H]4O[C@H](CO)[C@@H](O[C@H]5O[C@H](CO)[C@@H](O[C@@H]6O[C@H](CO)[C@H](O)[C@H](O)[C@H]6O)[C@H](O)[C@H]5NC(C)=O)[C@H](O)[C@@H]4O[C@@H]4O[C@H](CO)[C@@H](O[C@@H]5O[C@H](CO)[C@H](O)[C@H](O)[C@H]5O)[C@H](O)[C@H]4NC(C)=O)[C@@H]3O)[C@H](O)[C@H]2NC(C)=O)[C@H](O)[C@H]1NC(C)=O)C(*)=O

Synonyms: a {beta-D-Gal-(1->4)-beta-D-GlcNAc-(1->2)-[beta-D-Gal-(1->4)-beta-D-GlcNAc-(1->4)]-alpha-D-Man-(1->3)-[alpha-D-Sial-(2->3)-beta-D-Gal-(1->4)-beta-D-GlcNAc-(1->2)-[beta-D-Gal-(1->4)-beta-D-GlcNAc-(1->6)]-alpha-D-Man-(1->6)]-beta-D-Man-(1->4)-beta-D-GlcNAc-(1->4)-beta-D-GlcNAc}-N-Asn-[protein]

MetaCyc 13-Sial-Gal-N-glycans

Formed in:
- CMP-N-acetylneuraminate + Galactosylated-N-Glycan <=> CMP + H+ + 13-Sial-Gal-N-glycans (rxn42180)
Consumed in:
- CMP-N-acetylneuraminate + 13-Sial-Gal-N-glycans <=> CMP + H+ + 13-and-16-Sial-Gal-N-glycans (rxn44101)